Organism: Bacillus subtilis 168
Source: CoryneRegNet 7

Targets (27):
- asnO (BSU_10790), asparagine synthetase (sporulation related): experimental (DBTBS), PMID 15383836
- bofA (BSU_00230), inhibitor of the pro-sigma(K) processing machinery: site TCTCATAAGCTTGTACTAGAACAAGCGAAG and TTATTTTAGGACTGGTTATTC, experimental (DBTBS), PMID 1315731, 7966271, 15383836
- cotC (BSU_17700), spore coat protein (outer): site TCTTTTTCTATCATTTGGACAGCCCTTTTTTCCTTCTATGATTTTAACTGTCCAAGCCGCAAAATCTACTC, experimental (DBTBS), PMID 10788508
- cotF (BSU_40530), spore coat protein: experimental (DBTBS), PMID 15383836
Operon starting at BSU_06890
  - cotJA (BSU_06890), component of the inner spore coat: site AAGTCGTGTTTTAGTCATAATCATGCCTCC, experimental (DBTBS), PMID 7768848
Operon starting at BSU_11780
  - cotX (BSU_11760), spore coat protein (insoluble fraction): site AGTCAAAATAAGAGGCTCGCTCATTTAATA, experimental (DBTBS), PMID 10788508
- gerE (BSU_28410), transcriptional regulator required for the expression of late spore coat genes: experimental (DBTBS), PMID 7896717
Operon starting at BSU_24440
  - spoIIIAA (BSU_24430), ATP-binding stage III sporulation protein: site CATAAATAAAGAGAGGCTTGTCATAAAGTCTGCCTCACATCATACATTTTAAAGA, experimental (DBTBS), PMID 15383836
Operon starting at BSU_27980
  - spoIVFA (BSU_27980), regulator of SpoIVFB (stage IV sporulation): experimental (DBTBS), PMID 15383836
- spoVK (BSU_17420), mother cell sporulation ATPase: experimental (DBTBS), PMID 15383836
- spoVM (BSU_15810), factor required for normal spore cortex and coat synthesis (stage V sporulation): experimental (DBTBS), PMID 8231808
Operon starting at BSU_13830
  - ykvU (BSU_13830), spore membrane protein involved in germination: experimental (DBTBS), PMID 15383836
Operon starting at BSU_25360
  - yqfC (BSU_25360), conserved sporulation protein of unknown function: experimental (DBTBS), PMID 15383836
- yqfZ (BSU_25060), factor involved in motility: experimental (DBTBS), PMID 15383836
- cotA (BSU_06300), outer spore coat copper-dependent promiscuous laccase: experimental (DBTBS), PMID 7896717
- cotD (BSU_22200), spore coat protein (inner): site AAAGACAGCTTAATTGCACAC and CATCAGAACATGTACCCCTT and TGATGGCGCCAATTGTCCATCCTACT, experimental (DBTBS), PMID 7966271
- cotT (BSU_12090), spore coat protein (inner coat): experimental (DBTBS), PMID 15383836
- gerM (BSU_28380), germination (cortex hydrolysis) and sporulation (stage II, multiple polar septa) lytic enzyme: experimental (DBTBS), PMID 15383836
- spoIID (BSU_36750), lytic transglycosylase; autolysin required for complete dissolution of the asymmetric septum (stage II sporulation): site ATAAAGTTTCTGTCCAAAACGAGAGTCATATTAGCTTGTCCCTGCCCATAGACTAGACTAG, experimental (DBTBS), PMID 15383836
- spoIVA (BSU_22800), morphogenetic stage IV sporulation protein: experimental (DBTBS), PMID 15383836
- spoIVCA (BSU_25770), site-specific DNA recombinase; skin element: site TTAAAATCTCCTCATTTGGACAAACAGCTGTTAC and CGACCGAGGAACAAGCGA, experimental (DBTBS), PMID 7966271, 15383836
- spoVB (BSU_27670), involved in spore cortex synthesis (stage V sporulation); translocase with flippase function for peptidoglycan synthesis: experimental (DBTBS), PMID 15383836
- spoVD (BSU_15170), transpeptidase penicillin-binding protein: site TTCTACCTGTCCAAATTCA and AAAATGAAACAAGCCTA, experimental (DBTBS), PMID 9006059
Operon starting at BSU_15180
  - spoVE (BSU_15210), factor for spore cortex peptidoglycan synthesis (stage V sporulation): site GGGAATACAACATGTCAAACGTGTCGATAATGTTGAACAAGCAGTATCTGCGGCGTTTG and GGTGACATGTTTATAGATGCCGTGCATATGCTTAAGTAAGGGCTTGTCTTGAAGTAAAT, experimental (DBTBS), PMID 15383836
Operon starting at BSU_03090
  - ycgF (BSU_03090), putative aminoacid export permease: experimental (DBTBS), PMID 15383836
- yitE (BSU_10960), putative integral inner membrane protein: experimental (DBTBS), PMID 15383836
- ypjB (BSU_22520), sporulation septum-associated protein: experimental (DBTBS), PMID 15383836

Regulon: spoIIID regulon
Regulator gene: BSU_36420, transcriptional regulator (stage III sporulation)
